MNXR168320: reaction in the MetaNetX namespace

Reaction: an N-acylsphing-4-enine (MNXM1364138) + a 1-(9Z-octadecenoyl)-2-acyl-sn-glycero-3-phosphocholine (MNXM65476) = a sphingomyelin (MNXM1364429) + 1-(9Z-octadecenoyl)-2-acyl-sn-3-glycerol (MNXM146772)
Not balanced or not checked.

The same reaction in each source database:
- Rhea 43320: 1-(9Z-octadecenoyl)-2-acyl-sn-3-glycerol + a sphingomyelin = a 1-(9Z-octadecenoyl)-2-acyl-sn-glycero-3-phosphocholine + an N-acylsphing-4-enine
